Caption: Biosynthetic pathway of stachybotrin G (155) [].
Paper: Stachybotrys chartarum—A Hidden Treasure: Secondary Metabolites, Bioactivities, and Biotechnological Relevance. Sabrin R. M. Ibrahim, et al. J Fungi (Basel). 2022 May;8(5):504. PMC9144806, SF9
Pathway figure: Stachybotrys chartarum—A Hidden Treasure: Secondary Metabolites, Bioactivities, and Biotechnological Relevance
